Regulon: Rex regulon
Organism: Frankia sp. EAN1pec
Source: RegPrecise 3
Regulator type: Transcription factor
Regulation mode: repressor
Size: 21 genes in 2 operons
Method: comparative genomics reconstruction; positions are relative to the first gene's start codon
Biological process: Energy metabolism
Effector: NADH
Regulator family: Rex
Regulator locus tag: Franean1_6132
Regulog: Rex - Frankineae/Propionibacterineae/Pseudonocardiaceae

Regulated operons:
- COG0644-nuoA-nuoB-nuoC-nuoD-nuoE-nuoF-nuoG-nuoH-nuoI-nuoJ-nuoK-nuoL-nuoM-nuoN-COG0142. Site: TCGTGAAGAATTTCACGA at -85 (score 5.5). Genes: COG0644 (Franean1_6095): Putative NAD-dependent reductase, COG0644; nuoA (Franean1_6094): NADH ubiquinone oxidoreductase chain A (EC 1.6.5.3); nuoB (Franean1_6093): NADH-ubiquinone oxidoreductase chain B (EC 1.6.5.3); nuoC (Franean1_6092): NADH-ubiquinone oxidoreductase chain C (EC 1.6.5.3); nuoD (Franean1_6091): NADH-ubiquinone oxidoreductase chain D (EC 1.6.5.3); nuoE (Franean1_6090): NADH-ubiquinone oxidoreductase chain E (EC 1.6.5.3); nuoF (Franean1_6089): NADH-ubiquinone oxidoreductase chain F (EC 1.6.5.3); nuoG (Franean1_6088): NADH-ubiquinone oxidoreductase chain G (EC 1.6.5.3); nuoH (Franean1_6087): NADH-ubiquinone oxidoreductase chain H (EC 1.6.5.3); nuoI (Franean1_6086): NADH-ubiquinone oxidoreductase chain I (EC 1.6.5.3); nuoJ (Franean1_6085): NADH-ubiquinone oxidoreductase chain J (EC 1.6.5.3); nuoK (Franean1_6084): NADH-ubiquinone oxidoreductase chain K (EC 1.6.5.3); nuoL (Franean1_6083): NADH-ubiquinone oxidoreductase chain L (EC 1.6.5.3); nuoM (Franean1_6082): NADH-ubiquinone oxidoreductase chain M (EC 1.6.5.3); nuoN (Franean1_6081): NADH-ubiquinone oxidoreductase chain N (EC 1.6.5.3); COG0142 (Franean1_6080): Octaprenyl-diphosphate synthase (EC 2.5.1.-) / Dimethylallyltransferase (EC 2.5.1.1) / Geranyltranstransferase (farnesyldiphosphate synthase) (EC 2.5.1.10) / Geranylgeranyl pyrophosphate synthetase (EC 2.5.1.29).
- rex-hemA-hemC-hemD-hemB. Site: TCGTGAATACCTTCACGA at -226 (score 5.9). Genes: rex (Franean1_6132): Redox-sensitive transcriptional regulator Rex; hemA (Franean1_6131): Glutamyl-tRNA reductase (EC 1.2.1.70); hemC (Franean1_6130): Porphobilinogen deaminase (EC 2.5.1.61); hemD (Franean1_6129): Uroporphyrinogen-III methyltransferase (EC 2.1.1.107) / Uroporphyrinogen-III synthase (EC 4.2.1.75); hemB (Franean1_6128): Porphobilinogen synthase (EC 4.2.1.24).
